A compound

## Properties
* Formula: C13H27NO2
* Exact mass: 229.2042
* Mol weight: 229.36

## Classification
* Lipids > FA  Fatty acyls > FA01 Fatty Acids and Conjugates > FA0110 Amino fatty acids

Name of this compound: 2S-Amino-tridecanoic acid
KEGG compound C13795
Also called: 2S-Amino-tridecanoate; (S)-2-Aminotridecanoic acid

## Cross-references
* PubChem: 854040
* ChEBI: 34313
* LIPIDMAPS: LMFA01100001
* J-GLOBAL: J2.786.443K
